N,N-dimethyl-4-nitrosoaniline + a primary alcohol = 4-(hydroxylamino)-N,N-dimethylaniline + an aldehyde
Rhea reaction RHEA:48076

Participants:
- N,N-dimethyl-4-nitrosoaniline: CHEBI:59990; formula C8H10N2O, charge 0; SMILES CN(C)c1ccc(N=O)cc1
- a primary alcohol [primary alcohol]: CHEBI:15734; formula CH3OR, charge 0; SMILES *CO
- 4-(hydroxylamino)-N,N-dimethylaniline: CHEBI:59991; formula C8H12N2O, charge 0; SMILES CN(C)c1ccc(NO)cc1
- an aldehyde [aldehyde]: CHEBI:17478; formula CHOR, charge 0; SMILES *C=O
Reaction SMILES (left to right): CN(C)C1=CC=C(N=O)C=C1.*C([H])([H])O>>CN(C)C1=CC=C(NO)C=C1.*C([H])=O
Status: approved, chemically balanced.
Gene Ontology function: GO:0047645 alkan-1-ol dehydrogenase (acceptor) activity
Specific form of: a primary alcohol + A = an aldehyde + AH2 (RHEA:14685)
General form of 2 reaction(s):
- N,N-dimethyl-4-nitrosoaniline + ethanol = 4-(hydroxylamino)-N,N-dimethylaniline + acetaldehyde (RHEA:27538)
- N,N-dimethyl-4-nitrosoaniline + methanol = 4-(hydroxylamino)-N,N-dimethylaniline + formaldehyde (RHEA:27542)

Enzymes curated in Swiss-Prot (2 proteins, 2 organisms):
- Amycolatopsis methanolica: NDMA-dependent alcohol dehydrogenase (P80175; experimental; PMID:8385013)
- Rhodococcus erythropolis (Arthrobacter picolinophilus): NDMA-dependent alcohol dehydrogenase (P81747; experimental; PMID:10784035)

Literature: PMID:10784035, PMID:8385013
